ModelSEED biochemistry: EC 6.1.2

4 reactions.

rxn44459 | HypF carbamoyltransferase | H2O + ATP + Carbamoylphosphate + HypE-Proteins <=> Phosphate + PPi + AMP + H+ + HypE-S-carboxamide | EC 6.1.2.-; MetaCyc RXN0-6435
rxn16431 | D-alanine:(R)-lactate ligase (ADP-forming) | ATP + D-Alanine + D-Lactate <=> ADP + Phosphate + D-Alanyl-(R)-lactate | EC 6.1.2.1; KEGG R09588; MetaCyc RXN-11298; Rhea 37347, 37348, 37349, 37350; also called D-alanine-(R)-lactate ligase; VanA; VanB; VanD
rxn40312 | unnamed reaction | H2O + ATP + Carbamoylphosphate <=> Phosphate + PPi + O-Carbamoyladenylate | EC 6.1.2.2; KEGG R10541; MetaCyc RXN-14552; Rhea 36375, 36376, 36377, 36378
rxn42208 | unnamed reaction | H2O + ATP + Carbamoylphosphate + Kanamycin A => Phosphate + PPi + AMP + H+ + 6''-O-Carbamoylkanamycin A | EC 6.1.2.2; MetaCyc RXN-15285; Rhea 42100, 42101, 42102, 42103